S-(Formylmethyl)glutathione <=> S-(2-Hydroxyethyl)glutathione
KEGG reaction R07120

Equation:
S-(Formylmethyl)glutathione <=> S-(2-Hydroxyethyl)glutathione

Compounds:
- S-(Formylmethyl)glutathione (C14871, C12H19N3O7S)
- S-(2-Hydroxyethyl)glutathione (C14875, C12H21N3O7S)

Substrate-product pairs:
- S-(Formylmethyl)glutathione / S-(2-Hydroxyethyl)glutathione (RC00087)

Pathways:
- Metabolism of xenobiotics by cytochrome P450 (map00980)

Comment:
- unclear reaction
